Protein Synthesis: Valine
Source: PathBank, through Pathway Commons. Organism: Homo sapiens.
Genes (82): FAU, RACK1, RPL10, RPL10A, RPL11, RPL12, RPL13, RPL13A, RPL14, RPL15, RPL17, RPL18, RPL18A, RPL19, RPL21, RPL22, RPL23, RPL23A, RPL24, RPL26, RPL27, RPL27A, RPL28, RPL29, RPL3, RPL30, RPL31, RPL32, RPL34, RPL35, RPL35A, RPL36, RPL36A, RPL37, RPL37A, RPL38, RPL39, RPL4, RPL41, RPL5, RPL6, RPL7, RPL7A, RPL8, RPL9, RPL9P7, RPL9P8, RPLP0, RPLP1, RPLP2, RPS10, RPS11, RPS12, RPS13, RPS14, RPS15, RPS15A, RPS16, RPS17, RPS18, RPS19, RPS2, RPS20, RPS21, RPS23, RPS24, RPS25, RPS26, RPS27, RPS28, RPS29, RPS3, RPS3A, RPS4X, RPS5, RPS6, RPS7, RPS8, RPS9, RPSA, UBA52, VARS1
Small molecules (2): L-valine; adenosine 5'-monophosphate
These relations were computed from reaction records, so a cited paper may support only one of the underlying steps.

Network:
- L-valine is consumed under control of VARS1.
- L-valine is used to produce adenosine 5'-monophosphate [PMID 911815, 1874447, 1998498, 2176490, 2785919, 3170595 and 23 more].
- VARS1 controls production of adenosine 5'-monophosphate.
- Found in complexes with one another: FAU, RACK1, RPL10, RPL10A, RPL11, RPL12, RPL13, RPL13A, RPL14, RPL15, RPL17, RPL18, RPL18A, RPL19, RPL21, RPL22, RPL23, RPL23A, RPL24, RPL26, RPL27, RPL27A, RPL28, RPL29, RPL3, RPL30, RPL31, RPL32, RPL34, RPL35, RPL35A, RPL36, RPL36A, RPL37, RPL37A, RPL38, RPL39, RPL4, RPL41, RPL5, RPL6, RPL7, RPL7A, RPL8, RPL9, RPLP0, RPLP1, RPLP2, RPS10, RPS11, RPS12, RPS13, RPS14, RPS15, RPS15A, RPS16, RPS17, RPS18, RPS19, RPS2, RPS20, RPS21, RPS23, RPS24, RPS25, RPS26, RPS27, RPS28, RPS29, RPS3, RPS3A, RPS4X, RPS5, RPS6, RPS7, RPS8, RPS9, RPSA, UBA52 [PMID 11960984, 12777385, 14681386, 14681455, 14743216, 15883184 and 7 more].
- Found in complexes with one another: FAU, RACK1, RPL10, RPL10A, RPL11, RPL12, RPL13, RPL13A, RPL14, RPL15, RPL17, RPL18, RPL18A, RPL19, RPL21, RPL22, RPL23, RPL23A, RPL24, RPL26, RPL27, RPL27A, RPL28, RPL29, RPL3, RPL30, RPL31, RPL32, RPL34, RPL35, RPL35A, RPL36, RPL36A, RPL37, RPL37A, RPL38, RPL39, RPL4, RPL41, RPL5, RPL6, RPL7, RPL7A, RPL8, RPL9P7, RPLP0, RPLP1, RPLP2, RPS10, RPS11, RPS12, RPS13, RPS14, RPS15, RPS15A, RPS16, RPS17, RPS18, RPS19, RPS2, RPS20, RPS21, RPS23, RPS24, RPS25, RPS26, RPS27, RPS28, RPS29, RPS3, RPS3A, RPS4X, RPS5, RPS6, RPS7, RPS8, RPS9, RPSA, UBA52 [PMID 12777385, 14681386, 14681455, 25901680, 26684695, 30075139 and 2 more].
- Found in complexes with one another: FAU, RACK1, RPL10, RPL10A, RPL11, RPL12, RPL13, RPL13A, RPL14, RPL15, RPL17, RPL18, RPL18A, RPL19, RPL21, RPL22, RPL23, RPL23A, RPL24, RPL26, RPL27, RPL27A, RPL28, RPL29, RPL3, RPL30, RPL31, RPL32, RPL34, RPL35, RPL35A, RPL36, RPL36A, RPL37, RPL37A, RPL38, RPL39, RPL4, RPL41, RPL5, RPL6, RPL7, RPL7A, RPL8, RPL9P8, RPLP0, RPLP1, RPLP2, RPS10, RPS11, RPS12, RPS13, RPS14, RPS15, RPS15A, RPS16, RPS17, RPS18, RPS19, RPS2, RPS20, RPS21, RPS23, RPS24, RPS25, RPS26, RPS27, RPS28, RPS29, RPS3, RPS3A, RPS4X, RPS5, RPS6, RPS7, RPS8, RPS9, RPSA, UBA52 [PMID 12777385, 14681386, 14681455, 25901680, 26684695, 30075139 and 2 more].